# NADH-ubiquinone oxidoreductase chain 5 (gene ND5, UniProt B1P0B8, BMDBP00275)

Organism: Bos taurus
Type: enzyme
General function: Energy production and conversion
Specific function: Core subunit of the mitochondrial membrane respiratory chain NADH dehydrogenase (Complex I) that is believed to belong to the minimal assembly required for catalysis. Complex I functions in the transfer of electrons from NADH to the respiratory chain. The immediate electron acceptor for the enzyme is believed to be ubiquinone.

## Associated metabolites
NAD; Ubiquinol; QH2; NADH; Ubiquinone; Ubiquinol-6